ULK2
Type: protein
Organism: Homo sapiens
Identifier: Q8IYT8
Protein name: Serine/threonine-protein kinase ULK2

Curated causal relations that act on it:
1. ATG13 (Autophagy-related protein 13) up-regulates ULK2 by binding.
  Evidence (PMID 19225151; Homo sapiens): He mammalian atg13 binds both ulk1 and ulk2 and mediates the interaction of the ulk proteins with fip200. The binding of atg13 stabilizes and activates ulk and facilitates the phosphorylation of fip200 by ulk
2. MTOR (Serine/threonine-protein kinase mTOR) down-regulates ULK2 by phosphorylation.
  Evidence (PMID 19211836; Homo sapiens): Mtor phosphorylates a mammalian homologue of atg13 and the mammalian atg1 homologues ulk1 and ulk2